SPC enhances Th9 cell differentiation and function by upregulating Smad3, STAT5, and Beta-catenin signaling pathways, mediated by increased mitochondrial ROS
Sphingosylphosphorylcholine Promotes Th9 Cell Differentiation Through Regulation of Smad3, STAT5, and β-Catenin Pathways. Ji Cheol Kim, et al. Immune Netw. 2024 Dec;24(6). PMC11711130, F6

SPC enhances Th9 cell differentiation and function by upregulating Smad3, STAT5, and β-catenin signaling pathways, mediated by increased mitochondrial ROS

Possible Homo sapiens genes, matched automatically to the figure's text: SMAD3, SMAD2, LAG3, CTLA4
